Organism: Mus musculus

Ligands in cell-cell communication lists:
- Gpc3 (Glypican-3): listed by Baccin 2020, Cain 2020, CellTalkDB, ConnectomeDB2025, LIANA mouse consensus, OmniPath ligrecextra, Skelly 2018; membrane ligand; curators' verdict: correct; PMID 23665349, 28098909, 19574424
- C3 (Complement C3): listed by Baccin 2020, Cain 2020, CellTalkDB, LIANA mouse consensus, OmniPath ligrecextra, Skelly 2018; secreted ligand; curators' verdict: irrelevant; PMID 7542009, 15886112
- Pcsk9 (Proprotein convertase subtilisin/kexin type 9): listed by LIANA mouse consensus

Receptor: Cd81
Protein name: CD81 antigen